Gluconeogenesis in Trypanosoma cruzi

Class: Carbohydrate biosynthesis

Member: Triosephosphate isomerase, glycosomal, UniProt P52270, EC 5.3.1.1
  D-glyceraldehyde 3-phosphate = dihydroxyacetone phosphate [RHEA:18585]
  Location: Glycosome
Member: Phosphoenolpyruvate carboxykinase (ATP), glycosomal, gene PEPCK, UniProt P51058, EC 4.1.1.49
  oxaloacetate + ATP = phosphoenolpyruvate + ADP + CO2 [RHEA:18617]
  Location: Glycosome
